Reaction: O2 + p-Fluorobenzyl alcohol <-> H2O2 + p-Fluorobenzaldehyde (SABIO-RK)
MetaNetX Reaction: MNXR129593

Pleurotus eryngii: aryl-alcohol oxidase (EC 1.1.3.7).
  O2 + p-Fluorobenzyl alcohol => H2O2 + p-Fluorobenzaldehyde; rate law Michaelis-Menten; recombinant; pH 6, 24 °C; kcat 32 ± 1 s^-1, kcat/Km(p-Fluorobenzyl alcohol) 5.9e+04 ± 6000 M^-1 s^-1, Km(p-Fluorobenzyl alcohol) 0.000553 ± 3.8e-05 M, concentration(p-Fluorobenzyl alcohol) 0 to 0.008 M
Also curated for: Pleurotus eryngii EC 1.1.3.7 aryl-alcohol oxidase (PMID 15813702).